Text mining of the figure suggests these Homo sapiens genes: STAT1, IRF1, ABCG1, ABCA1, EVL, HMGCR, IDI1

Caption: The mechanism of miR-342-5p regulating sterol metabolism. miR-342-5p targets the mevalonate-sterol biosynthesis pathway through a multi-hit mechanism, suppressing the pathway at various functional levels: transcriptionally viaSREBF2, post-transcriptionally via miR-33, and enzymatically viaIDI1 and SC4MOL. This leads to a reduction in intermediate sterol pathway metabolites and total cholesterol levels. (Created in BioRender. Gu, X. (2025) https://BioRender.com/z08y439)
Paper: Overview of host-directed antiviral targets for future research and drug development. Xiaoxia Gu, et al. Acta Pharm Sin B. 2025 Apr;15(4). PMC12138082, F3
Pathway figure: Mechanism of miR-342-5p regulating sterol metabolism
